Possible Homo sapiens genes, matched automatically to the figure's text: TMPRSS2, ACE2, AR, ADAM17

Caption: COVID-19 early stage pharmacologic intervention targeting Sars-CoV-2 cell entry through the ACE2/TMPRSS2 pathway. Mechanisms of action of pharmacologic agents acting on the ACE2/TMPRSS2 pathway that could prevent Sars-CoV-2 entry to host cell are summarized. These agents include (i) directly acting agents such as hrsACE2 that imitates the soluble human enzyme ACE2; (ii) indirect ACE2 modulators including (a) ARBs that potentially block the binding and hence, attachment of SARS-CoV-2 to ACE2-expressing cells, (b) calmodulin antagonists that inhibit CALM-ACE2 interaction and increase the release of the ACE2 ectodomain, and (c) SERMs that potentially modulate ACE2 expression; (iii) TMPRSS2 inhibitors (camostat mesylate, nafamostat mesylate, antiandrogens, and potentially ICS if verified in different studies) that inhibit the S-mediated membrane fusion of SARS-CoV-2; and (iv) ADAM-17 enhancers (conjugated estrogens, 5-fluorouracil) that activate ADAM-17 and increase the release of the sACE2 through ACE2 ectodomain shedding. Upregulation is represented by green. Potential up- or down-regulation is represented by orange. Inhibition is represented by ⊣. AR, androgen receptor; ACE2, angiotensin-converting enzyme 2; ADAM-17, disintegrin metalloproteinase 17; ARBs, angiotensin receptor blockers; CALM, calmodulin; ERs, oestrogen receptors; ICS, inhaled corticosteroids; TMPRSS2, transmembrane protease, serine 2; SERMs, selective oestrogen receptor modulators; 5-FU, 5-fluorouracil
Paper: Inhibition of SARS-CoV-2 entry through the ACE2/TMPRSS2 pathway: a promising approach for uncovering early COVID-19 drug therapies. Georgia Ragia, et al. Eur J Clin Pharmacol. 2020 Jul 21 :1-8. PMC7372205, F2
Pathway figure: COVID-19 early stage pharmacologic intervention targeting Sars-CoV-2 cell entry through the ACE2/TMPRSS2 pathway
